Type: synthetic organic

Targets:
1. A1 receptor (agonist, selective; pKi 8.2; pig; PMID 16518376, 21185259)
2. A2A receptor (agonist, selective; pKi 5.6; pig; PMID 16518376, 21185259)

Ligand: tecadenoson